MNXR131644: 8-hydroxygeraniol dehydrogenase

Reaction: 2 (6E)-8-hydroxygeraniol (MNXM1107746) + 2 NADP(+) (MNXM5) = 2 H(+) (MNXM1) + (6E)-8-hydroxygeranial (MNXM733498) + (6E)-8-oxogeraniol (MNXM733500) + 2 NADPH (MNXM738702)
Mass and charge balanced.
Compounds:
- (6E)-8-hydroxygeraniol (MNXM1107746; chebi:64235), C10H18O2, charge 0, SMILES C/C(=C\CC/C(C)=C/CO)CO
- NADP(+) (MNXM5; chebi:58349), C21H25N7O17P3, charge -3, SMILES NC(=O)C1=CC=C[N+]([C@@H]2O[C@H](COP(=O)([O-])OP(=O)([O-])OC[C@H]3O[C@@H](N4C=NC5=C4N=CN=C5N)[C@H](OP(=O)([O-])[O-])[C@@H]3O)[C@@H](O)[C@H]2O)=C1
- H(+) (MNXM1; mnx:PROTON), H, charge 1, SMILES [H+]
- (6E)-8-hydroxygeranial (MNXM733498; chebi:64238), C10H16O2, charge 0, SMILES C/C(=C\CC/C(C)=C/C=O)CO
- (6E)-8-oxogeraniol (MNXM733500; chebi:64236), C10H16O2, charge 0, SMILES C/C(C=O)=C\CC/C(C)=C/CO
- NADPH (MNXM738702; chebi:57783), C21H26N7O17P3, charge -4, SMILES NC(=O)C1=CN([C@@H]2O[C@H](COP(=O)([O-])OP(=O)([O-])OC[C@H]3O[C@@H](N4C=NC5=C4N=CN=C5N)[C@H](OP(=O)([O-])[O-])[C@@H]3O)[C@@H](O)[C@H]2O)C=CC1
EC numbers: 1.1.1.324 (8-hydroxygeraniol dehydrogenase)

The same reaction in each source database:
- SABIO-RK 12974: 2 NADP+ + 2 10-Hydroxygeraniol = 2 H+ + 2 NADPH + 10-Oxogeraniol + 10-Hydroxygeranial
